Operon: fldB
Organism: Escherichia coli K-12 MG1655
Source: RegulonDB 14.5
Location: 3039855-3040376, forward strand
Promoter sequences: the transcription start is the capital letter

Genes in order:
1. fldB (b2895): flavodoxin 2

Transcription units:
- fldB, from promoter fldBp (sigma70), start -33 from fldB, sequence ctcatttgatccattatgccttattgtgccgtgactaaagcgattctgatacactagccgCaaaagccacagcagaatcga; activated by SoxS. Unrated evidence.
